MNXR199841: reaction in the MetaNetX namespace

Reaction: D-glycero-alpha-D-galacto-heptose 1,7-bisphosphate (MNXM1559743) + H(+) (MNXM1) + ADP (MNXM40333) = D-glycero-D-galacto-heptose 7-phosphate (MNXM1559744) + ATP (MNXM3)
Mass and charge balanced.
Compounds:
- D-glycero-alpha-D-galacto-heptose 1,7-bisphosphate (MNXM1559743; metacycM:CPD-25597), C7H12O13P2, charge -4, SMILES O=P([O-])([O-])OC[C@@H](O)[C@H]1O[C@H](OP(=O)([O-])[O-])[C@H](O)[C@@H](O)[C@H]1O
- H(+) (MNXM1; mnx:PROTON), H, charge 1, SMILES [H+]
- ADP (MNXM40333; chebi:456216), C10H12N5O10P2, charge -3, SMILES NC1=NC=NC2=C1N=CN2[C@@H]1O[C@H](COP(=O)([O-])OP(=O)([O-])[O-])[C@@H](O)[C@H]1O
- D-glycero-D-galacto-heptose 7-phosphate (MNXM1559744; metacycM:CPD-25598), C7H13O10P, charge -2, SMILES O=P([O-])([O-])OC[C@@H](O)[C@H]1OC(O)[C@H](O)[C@@H](O)[C@H]1O
- ATP (MNXM3; chebi:30616), C10H12N5O13P3, charge -4, SMILES NC1=NC=NC2=C1N=CN2[C@@H]1O[C@H](COP(=O)([O-])OP(=O)([O-])OP(=O)([O-])[O-])[C@@H](O)[C@H]1O
EC numbers: 2.7.1

The same reaction in each source database:
- MetaCyc RXN-23153: D-glycero-D-galacto-heptose 7-phosphate + ATP => D-glycero-alpha-D-galacto-heptose 1,7-bisphosphate + ADP + H+
